Data on one enzyme class from the literature (BRENDA) (part 15 of 30)
Reaction: [a protein]-serine/threonine phosphate + H2O = [a protein]-serine/threonine + phosphate

KM (continued):
- 0.308 mM for RRA(pT)VA (pH 9.0, 30°C, recombinant wild-type enzyme); Mycoplasmopsis synoviae [Menegatti 2015]
- 0.338 mM for RRApTVA (30°C, pH 7.5, wild-type); Homo sapiens [Myles 2001]
- 0.357 mM for AGPALSPVPPV (at pH 7.5 and, temperature not specified in the publication); Homo sapiens [Wilkins 2014]
- 0.363 mM for 6,8-difluoro-4-methylumbelliferyl phosphate (pH 5.0, 20°C, mutant Q136A); Thermococcus kodakarensis [Yun 2018]
- 0.363 mM for 6,8-difluoro-4-methylumbelliferyl phosphate (pH 5.0, 20°C, mutant R124E); Thermococcus kodakarensis [Yun 2018]
- 0.4 mM for DRRVS(P)VAAE; Bos taurus [Blumenthal 1985]
- 0.409 mM for VARKLpSAREQR (at pH 7.5 and, temperature not specified in the publication); Homo sapiens [Wilkins 2014]
- 0.423 mM for NIDAIRA(pS)LNIMSR (pH 6.5, 70°C); Sulfolobus acidocaldarius [Reimann 2013]
- 0.466 mM for 6,8-difluoro-4-methylumbelliferyl phosphate (pH 5.0, 20°C, mutant D63N/E132A); Thermococcus kodakarensis [Yun 2018]
- 0.48 mM for SQLHIpTPGTAY (at pH 7.5 and, temperature not specified in the publication); Homo sapiens [Wilkins 2014]
- 0.49 mM for ETTYERW(pT)TITQRER (pH 6.5, 70°C); Sulfolobus acidocaldarius [Reimann 2013]
- 0.53 mM for 4-nitrophenyl phosphate (pH 6.5, 70°C); Sulfolobus acidocaldarius [Reimann 2013]
- 0.56 mM for 6,8-difluoro-4-methylumbelliferyl phosphate (pH 5.0, 20°C, mutant D63N); Thermococcus kodakarensis [Yun 2018]
- 0.611 mM for 6,8-difluoro-4-methylumbelliferyl phosphate (pH 5.0, 20°C, mutant R124A); Thermococcus kodakarensis [Yun 2018]
- 0.656 mM for RGRGSpSVGGGS (at pH 7.5 and, temperature not specified in the publication); Homo sapiens [Wilkins 2014]
- 0.66 mM for 4-nitrophenyl phosphate (wild type enzyme, with 2 mM Mn2+, in 50 mM Tris-HCl (pH 8.0), at 37°C); Enterococcus faecium [Sacco 2014]
- 0.69 mM for 4-nitrophenyl phosphate (wild type enzyme, with 0.05 mM Mn2+, in 50 mM Tris-HCl (pH 8.0), at 37°C); Enterococcus faecium [Sacco 2014]
- 0.71 mM for FLRTS(P)CG; Homo sapiens [Marley 1996]
- 0.719 mM for 6,8-difluoro-4-methylumbelliferyl phosphate (pH 5.0, 20°C, wild-type enzyme); Thermococcus kodakarensis [Yun 2018]
- 0.862 mM for 6,8-difluoro-4-methylumbelliferyl phosphate (pH 5.0, 20°C, mutant E132L); Thermococcus kodakarensis [Yun 2018]
- 1.2 mM for 4-nitrophenyl phosphate (mutant enzyme T101R, with 2 mM Mn2+, in 50 mM Tris-HCl (pH 8.0), at 37°C); Enterococcus faecium [Sacco 2014]
- 1.3 mM for 4-nitrophenyl phosphate (mutant enzyme S120R, with 2 mM Mn2+, in 50 mM Tris-HCl (pH 8.0), at 37°C); Enterococcus faecium [Sacco 2014]
- 1.354 mM for RRApSVA (at pH 7.5 and, temperature not specified in the publication); Homo sapiens [Wilkins 2014]
- 1.5 mM for 4-nitrophenyl phosphate (mutant enzyme D136Y, with 0.05 mM Mn2+, in 50 mM Tris-HCl (pH 8.0), at 37°C); Enterococcus faecium [Sacco 2014]
- 1.7 mM for Tetrafluorotyrosine phosphate; Bos taurus [Martin 1987]
- 1.8 mM for 4-nitrophenyl phosphate (mutant enzyme D136Y, with 2 mM Mn2+, in 50 mM Tris-HCl (pH 8.0), at 37°C); Enterococcus faecium [Sacco 2014]
- 1.954 mM for RRApTVA (at pH 7.5 and, temperature not specified in the publication); Homo sapiens [Wilkins 2014]
- 10.1 mM for p-nitrophenyl phosphate; Bos taurus [Martin 1987]
- 10.3 mM for p-nitrophenyl phosphate (pH 7.8, wild-type Prep 2); Lambdavirus lambda [White 2001]
- 11.4 mM for p-nitrophenyl phosphate (pH 7.8, wild-type Prep 1); Lambdavirus lambda [White 2001]
- 12.7 mM for 4-nitrophenyl phosphate (pH 7.5, 37°, recombinant SynPPM3); Synechocystis sp. [Li 2005]
- 16 mM for p-nitrophenyl phosphate (pH 7.8, H92N and H22N); Lambdavirus lambda [White 2001]
- 17 mM for p-nitrophenyl phosphate (pH 7.8, N75H); Lambdavirus lambda [White 2001]
- 18 mM for p-nitrophenyl phosphate (pH 7.8, H117N); Lambdavirus lambda [White 2001]
- 2.5 mM for 4-nitrophenyl phosphate (pH 6.5, 70°C); Sulfolobus acidocaldarius [Reimann 2013]
- 2.6 mM for 4-nitrophenyl phosphate (mutant enzyme S120R, with 0.05 mM Mn2+, in 50 mM Tris-HCl (pH 8.0), at 37°C); Enterococcus faecium [Sacco 2014]
- 2.749 mM for ALSAGpSNEYLR (at pH 7.5 and, temperature not specified in the publication); Homo sapiens [Wilkins 2014]
- 200 mM for p-nitrophenyl phosphate (30°C, pH 7.4); Trypanosoma brucei [Chaudhuri 2001]
- 21 mM for p-nitrophenyl phosphate (purified, catalytically active 40 kDa-subunit, in 300 mM Tris pH 7.8, 150 mM potassium chloride, 25 mM magnesium chloride, 5 mM dithiothreitol, at 30°C); Saccharomyces cerevisiae [Suhre 2006]
- 3 mM for p-nitrophenyl phosphate; Homo sapiens [Marley 1996]
- 3.8 mM for Mg2+; Pisum sativum [Miernyk 1987]
- 34 mM for p-nitrophenyl phosphate (full-length Ppt1, in 300 mM Tris pH 7.8, 150 mM potassium chloride, 25 mM magnesium chloride, 5 mM dithiothreitol, at 30°C); Saccharomyces cerevisiae [Suhre 2006]
- 4.2 mM for fluorotyrosine phosphate; Bos taurus [Martin 1987]
- 5.7 mM for 4-nitrophenyl phosphate (pH 9.5, recombinant His-tagged enzyme); Salmonella enterica [Lai 2005]
- 6.2 mM for tyrosine phosphate; Bos taurus [Martin 1987]
- 90 mM for p-nitrophenyl phosphate (pH 7.8, H186N); Lambdavirus lambda [White 2001]

kcat:
- 0.0015 s-1 for 4-nitrophenyl phosphate (mutant enzyme D136Y, with 0.05 mM Mn2+, in 50 mM Tris-HCl (pH 8.0), at 37°C); Enterococcus faecium [Sacco 2014]
- 0.0038 s-1 for 4-nitrophenyl phosphate (mutant enzyme S120R, with 0.05 mM Mn2+, in 50 mM Tris-HCl (pH 8.0), at 37°C); Enterococcus faecium [Sacco 2014]
- 0.014 s-1 for 4-nitrophenyl phosphate (mutant enzyme T101R, with 2 mM Mn2+, in 50 mM Tris-HCl (pH 8.0), at 37°C); Enterococcus faecium [Sacco 2014]
- 0.0143 s-1 for 6,8-difluoro-4-methylumbelliferyl phosphate (pH 5.0, 20°C, mutant D63N); Thermococcus kodakarensis [Yun 2018]
- 0.03 s-1 for RGRGSpSVGGGS (at pH 7.5 and, temperature not specified in the publication); Homo sapiens [Wilkins 2014]
- 0.0371 s-1 for 6,8-difluoro-4-methylumbelliferyl phosphate (pH 5.0, 20°C, mutant R124E); Thermococcus kodakarensis [Yun 2018]
- 0.0415 s-1 for 6,8-difluoro-4-methylumbelliferyl phosphate (pH 5.0, 20°C, mutant D63A); Thermococcus kodakarensis [Yun 2018]
- 0.0652 s-1 for 6,8-difluoro-4-methylumbelliferyl phosphate (pH 5.0, 20°C, mutant D63N/E132A); Thermococcus kodakarensis [Yun 2018]
- 0.09 s-1 for RRA(pT)VA (pH 9.0, 30°C, recombinant wild-type enzyme); Mycoplasmopsis synoviae [Menegatti 2015]
- 0.1 s-1 for p-nitrophenyl phosphate (pH 7.8, H186N); Lambdavirus lambda [White 2001]
- 0.1 s-1 for tyrosine-phosphorylated myelin basic protein (pH 8.0, recombinant His-tagged enzyme); Salmonella enterica [Lai 2005]
- 0.102 s-1 for 6,8-difluoro-4-methylumbelliferyl phosphate (pH 5.0, 20°C, mutant Q136A); Thermococcus kodakarensis [Yun 2018]
- 0.12 s-1 for p-nitrophenyl phosphate (full-length Ppt1, in 300 mM Tris pH 7.8, 150 mM potassium chloride, 25 mM magnesium chloride, 5 mM dithiothreitol, at 30°C); Saccharomyces cerevisiae [Suhre 2006]
- 0.188 s-1 for 6,8-difluoro-4-methylumbelliferyl phosphate (pH 5.0, 60°C, mutant R124E); Thermococcus kodakarensis [Yun 2018]
- 0.197 s-1 for 6,8-difluoro-4-methylumbelliferyl phosphate (pH 5.0, 20°C, mutant E132L); Thermococcus kodakarensis [Yun 2018]
- 0.2 s-1 for 4-nitrophenyl phosphate (wild type enzyme, with 0.05 mM Mn2+, in 50 mM Tris-HCl (pH 8.0), at 37°C); Enterococcus faecium [Sacco 2014]
- 0.248 s-1 for 6,8-difluoro-4-methylumbelliferyl phosphate (pH 5.0, 20°C, mutant R124A); Thermococcus kodakarensis [Yun 2018]
- 0.39 s-1 for ESEMEpTPSAIN (at pH 7.5 and, temperature not specified in the publication); Homo sapiens [Wilkins 2014]
- 0.4 s-1 for SQLHIpTPGTAY (at pH 7.5 and, temperature not specified in the publication); Homo sapiens [Wilkins 2014]
- 0.46 s-1 for 6,8-difluoro-4-methylumbelliferyl phosphate (pH 5.0, 60°C, mutant Q136A); Thermococcus kodakarensis [Yun 2018]
- 0.47 s-1 for 4-nitrophenyl phosphate (mutant enzyme S120R, with 2 mM Mn2+, in 50 mM Tris-HCl (pH 8.0), at 37°C); Enterococcus faecium [Sacco 2014]
- 0.48 s-1 for YLRSIpSLPVPV (at pH 7.5 and, temperature not specified in the publication); Homo sapiens [Wilkins 2014]
- 0.591 s-1 for 6,8-difluoro-4-methylumbelliferyl phosphate (pH 5.0, 20°C, mutant E132A); Thermococcus kodakarensis [Yun 2018]
- 0.605 s-1 for RRApTVA (at pH 7.5 and, temperature not specified in the publication); Homo sapiens [Wilkins 2014]
- 0.62 s-1 for ASQEPpSPAASA (at pH 7.5 and, temperature not specified in the publication); Homo sapiens [Wilkins 2014]
- 0.64 s-1 for PVARTpSPLQTP (at pH 7.5 and, temperature not specified in the publication); Homo sapiens [Wilkins 2014]
- 0.65 s-1 for ALSAGpSNEYLR (at pH 7.5 and, temperature not specified in the publication); Homo sapiens [Wilkins 2014]
- 0.688 s-1 for 6,8-difluoro-4-methylumbelliferyl phosphate (pH 5.0, 60°C, mutant D63N/E132A); Thermococcus kodakarensis [Yun 2018]
- 0.78 s-1 for p-nitrophenyl phosphate (purified, catalytically active 40 kDa-subunit, in 300 mM Tris pH 7.8, 150 mM potassium chloride, 25 mM magnesium chloride, 5 mM dithiothreitol, at 30°C); Saccharomyces cerevisiae [Suhre 2006]
- 0.86 s-1 for HSAPPpSPEEKD (at pH 7.5 and, temperature not specified in the publication); Homo sapiens [Wilkins 2014]
- 0.86 s-1 for VARKLpSAREQR (at pH 7.5 and, temperature not specified in the publication); Homo sapiens [Wilkins 2014]
- 0.9 s-1 for RRAS(P)VA (pH 9.5, recombinant His-tagged enzyme); Salmonella enterica [Lai 2005]
- 0.93 s-1 for RRApSVA (at pH 7.5 and, temperature not specified in the publication); Homo sapiens [Wilkins 2014]
- 1.03 s-1 for WHLADpSPAVNG (at pH 7.5 and, temperature not specified in the publication); Homo sapiens [Wilkins 2014]
- 1.05 s-1 for AAApTVA (at pH 7.5 and, temperature not specified in the publication); Homo sapiens [Wilkins 2014]
- 1.1 s-1 for serine/threonine-phosphorylated myelin basic protein (pH 8.0, recombinant His-tagged enzyme); Salmonella enterica [Lai 2005]
- 1.16 s-1 for NPCTEpTFTGTL (at pH 7.5 and, temperature not specified in the publication); Homo sapiens [Wilkins 2014]
- 1.2 s-1 for ENDpTINASL (at pH 7.5 and, temperature not specified in the publication); Homo sapiens [Wilkins 2014]
- 1.29 s-1 for 6,8-difluoro-4-methylumbelliferyl phosphate (pH 5.0, 60°C, mutant D63A); Thermococcus kodakarensis [Yun 2018]
- 1.3 s-1 for [alpha-casein]-serine/threonine phosphate (pH 9.0, 30°C, recombinant wild-type enzyme); Mycoplasmopsis synoviae [Menegatti 2015]
- 1.3 s-1 for DDApTVA (at pH 7.5 and, temperature not specified in the publication); Homo sapiens [Wilkins 2014]
- 1.31 s-1 for AGPALpSPVPPV (at pH 7.5 and, temperature not specified in the publication); Homo sapiens [Wilkins 2014]
- 1.33 s-1 for NFEDHpSAPPSP (at pH 7.5 and, temperature not specified in the publication); Homo sapiens [Wilkins 2014]
- 1.59 s-1 for 6,8-difluoro-4-methylumbelliferyl phosphate (pH 5.0, 60°C, mutant R124A); Thermococcus kodakarensis [Yun 2018]
- 1100 s-1 for p-nitrophenyl phosphate (pH 7.8, wild-type Prep 1); Lambdavirus lambda [White 2001]
- 13.8 s-1 for 4-nitrophenyl phosphate; Homo sapiens [Kelker 2009]
- 170 s-1 for RRApTVA (30°C, pH 7.5, wild-type); Homo sapiens [Myles 2001]
- 2 s-1 for RRApTVA (30°C, pH 7.5, D88N); Homo sapiens [Myles 2001]
- 2.33 s-1 for 4-nitrophenyl phosphate (mutant enzyme D136Y, with 2 mM Mn2+, in 50 mM Tris-HCl (pH 8.0), at 37°C); Enterococcus faecium [Sacco 2014]
- 2.4 s-1 for ERK5 (pH 7.5, 30°C, recombinant His-tagged Wip1 catalytic subunit); Homo sapiens [Yamaguchi 2005]
- 2.5 s-1 for RRAT(P)VA (pH 9.5, recombinant His-tagged enzyme); Salmonella enterica [Lai 2005]
- 2.92 s-1 for 6,8-difluoro-4-methylumbelliferyl phosphate (pH 5.0, 60°C, mutant D63N); Thermococcus kodakarensis [Yun 2018]
- 2.97 s-1 for 6,8-difluoro-4-methylumbelliferyl phosphate (pH 5.0, 60°C, mutant E132L); Thermococcus kodakarensis [Yun 2018]
- 20 s-1 for 4-nitrophenyl phosphate (wild type enzyme, with 2 mM Mn2+, in 50 mM Tris-HCl (pH 8.0), at 37°C); Enterococcus faecium [Sacco 2014]
- 3.1 s-1 for p-nitrophenyl phosphate (pH 7.8, N75H); Lambdavirus lambda [White 2001]
- 3.83 s-1 for 6,8-difluoro-4-methylumbelliferyl phosphate (pH 5.0, 60°C, mutant E132A); Thermococcus kodakarensis [Yun 2018]
- 30 s-1 for 6,8-difluoro-4-methylumbelliferyl phosphate (pH 5.0, 60°C, wild-type enzyme); Thermococcus kodakarensis [Yun 2018]
- 35.8 s-1 for 6,8-difluoro-4-methylumbelliferyl phosphate (pH 5.0, 60°C, mutant G95A); Thermococcus kodakarensis [Yun 2018]
- 4.17 s-1 for 6,8-difluoro-4-methylumbelliferyl phosphate (pH 5.0, 20°C, mutant G95A); Thermococcus kodakarensis [Yun 2018]
- 4.74 s-1 for 6,8-difluoro-4-methylumbelliferyl phosphate (pH 5.0, 20°C, wild-type enzyme); Thermococcus kodakarensis [Yun 2018]
- 490 s-1 for p-nitrophenyl phosphate (pH 7.8, H92N); Lambdavirus lambda [White 2001]
- 5 s-1 for p-nitrophenyl phosphate (pH 7.8, H22N); Lambdavirus lambda [White 2001]
- 5.64 s-1 for 6,8-difluoro-4-methylumbelliferyl phosphate (pH 5.0, 20°C, mutant E132Q); Thermococcus kodakarensis [Yun 2018]
- 500 s-1 for p-nitrophenyl phosphate (pH 7.8, wild-type Prep 2); Lambdavirus lambda [White 2001]
- 660 s-1 for p-nitrophenyl phosphate (pH 7.8, H117N); Lambdavirus lambda [White 2001]
- 7.4 s-1 for 4-nitrophenyl phosphate (pH 9.5, recombinant His-tagged enzyme); Salmonella enterica [Lai 2005]
- 8.82 s-1 for 6,8-difluoro-4-methylumbelliferyl phosphate (pH 5.0, 60°C, mutant E132Q); Thermococcus kodakarensis [Yun 2018]

kcat/KM:
- 0.001 mM-1 s-1 for 4-nitrophenyl phosphate (mutant enzyme D136Y, with 0.05 mM Mn2+, in 50 mM Tris-HCl (pH 8.0), at 37°C); Enterococcus faecium [Sacco 2014]
- 0.0015 mM-1 s-1 for 4-nitrophenyl phosphate (mutant enzyme S120R, with 0.05 mM Mn2+, in 50 mM Tris-HCl (pH 8.0), at 37°C); Enterococcus faecium [Sacco 2014]
- 0.0115 mM-1 s-1 for 4-nitrophenyl phosphate (mutant enzyme T101R, with 2 mM Mn2+, in 50 mM Tris-HCl (pH 8.0), at 37°C); Enterococcus faecium [Sacco 2014]
- 0.03 mM-1 s-1 for RGRGSpSVGGGS (at pH 7.5 and, temperature not specified in the publication); Homo sapiens [Wilkins 2014]
- 0.102 mM-1 s-1 for 6,8-difluoro-4-methylumbelliferyl phosphate (pH 5.0, 20°C, mutant R124E); Thermococcus kodakarensis [Yun 2018]
- 0.14 mM-1 s-1 for 6,8-difluoro-4-methylumbelliferyl phosphate (pH 5.0, 20°C, mutant D63N/E132A); Thermococcus kodakarensis [Yun 2018]
- 0.17 mM-1 s-1 for ALSAGSNEYLR (at pH 7.5 and, temperature not specified in the publication); Homo sapiens [Wilkins 2014]
- 0.229 mM-1 s-1 for 6,8-difluoro-4-methylumbelliferyl phosphate (pH 5.0, 20°C, mutant E132L); Thermococcus kodakarensis [Yun 2018]
- 0.28 mM-1 s-1 for 4-nitrophenyl phosphate (wild type enzyme, with 0.05 mM Mn2+, in 50 mM Tris-HCl (pH 8.0), at 37°C); Enterococcus faecium [Sacco 2014]
- 0.281 mM-1 s-1 for 6,8-difluoro-4-methylumbelliferyl phosphate (pH 5.0, 20°C, mutant Q136A); Thermococcus kodakarensis [Yun 2018]
- 0.292 mM-1 s-1 for RRA(pT)VA (pH 9.0, 30°C, recombinant wild-type enzyme); Mycoplasmopsis synoviae [Menegatti 2015]
- 0.3 mM-1 s-1 for RRApTVA (at pH 7.5 and, temperature not specified in the publication); Homo sapiens [Wilkins 2014]
- 0.37 mM-1 s-1 for 4-nitrophenyl phosphate (mutant enzyme S120R, with 2 mM Mn2+, in 50 mM Tris-HCl (pH 8.0), at 37°C); Enterococcus faecium [Sacco 2014]
- 0.406 mM-1 s-1 for 6,8-difluoro-4-methylumbelliferyl phosphate (pH 5.0, 20°C, mutant R124A); Thermococcus kodakarensis [Yun 2018]
- 0.452 mM-1 s-1 for 4-nitrophenyl phosphate (recombinant mutant S39E, pH and temperature not specified in the publication); Homo sapiens [Li 2018]
- 0.51 mM-1 s-1 for 4-nitrophenyl phosphate (recombinant mutant S19A, pH and temperature not specified in the publication); Homo sapiens [Li 2018]
- 0.52 mM-1 s-1 for 4-nitrophenyl phosphate (recombinant wild-type enzyme, pH and temperature not specified in the publication); Homo sapiens [Li 2018]
- 0.532 mM-1 s-1 for 4-nitrophenyl phosphate (recombinant mutant S19E, pH and temperature not specified in the publication); Homo sapiens [Li 2018]
- 0.623 mM-1 s-1 for 6,8-difluoro-4-methylumbelliferyl phosphate (pH 5.0, 20°C, mutant D63A); Thermococcus kodakarensis [Yun 2018]
- 0.7 mM-1 s-1 for RRApSVA (at pH 7.5 and, temperature not specified in the publication); Homo sapiens [Wilkins 2014]
- 0.729 mM-1 s-1 for 6,8-difluoro-4-methylumbelliferyl phosphate (pH 5.0, 60°C, mutant R124E); Thermococcus kodakarensis [Yun 2018]
- 0.8 mM-1 s-1 for SQLHIpTPGTAY (at pH 7.5 and, temperature not specified in the publication); Homo sapiens [Wilkins 2014]
- 1.33 mM-1 s-1 for 4-nitrophenyl phosphate (mutant enzyme D136Y, with 2 mM Mn2+, in 50 mM Tris-HCl (pH 8.0), at 37°C); Enterococcus faecium [Sacco 2014]
- 10.7 mM-1 s-1 for ENDpTINASL (at pH 7.5 and, temperature not specified in the publication); Homo sapiens [Wilkins 2014]
- 109 mM-1 s-1 for 6,8-difluoro-4-methylumbelliferyl phosphate (pH 5.0, 60°C, wild-type enzyme); Thermococcus kodakarensis [Yun 2018]
- 11.6 mM-1 s-1 for 6,8-difluoro-4-methylumbelliferyl phosphate (pH 5.0, 60°C, mutant D63N); Thermococcus kodakarensis [Yun 2018]
- 11.8 mM-1 s-1 for 6,8-difluoro-4-methylumbelliferyl phosphate (pH 5.0, 60°C, mutant E132L); Thermococcus kodakarensis [Yun 2018]
- 167 mM-1 s-1 for 6,8-difluoro-4-methylumbelliferyl phosphate (pH 5.0, 60°C, mutant E132A); Thermococcus kodakarensis [Yun 2018]
- 18 mM-1 s-1 for DDApTVA (at pH 7.5 and, temperature not specified in the publication); Homo sapiens [Wilkins 2014]
- 18.3 mM-1 s-1 for NPCTEpTFTGTL (at pH 7.5 and, temperature not specified in the publication); Homo sapiens [Wilkins 2014]
- 18.4 mM-1 s-1 for 6,8-difluoro-4-methylumbelliferyl phosphate (pH 5.0, 20°C, mutant E132Q); Thermococcus kodakarensis [Yun 2018]
- 2 mM-1 s-1 for YLRSIpSLPVPV (at pH 7.5 and, temperature not specified in the publication); Homo sapiens [Wilkins 2014]
- 2.17 mM-1 s-1 for VARKLpSAREQR (at pH 7.5 and, temperature not specified in the publication); Homo sapiens [Wilkins 2014]
- 255 mM-1 s-1 for 6,8-difluoro-4-methylumbelliferyl phosphate (pH 5.0, 20°C, mutant D63N); Thermococcus kodakarensis [Yun 2018]
- 3.09 mM-1 s-1 for 6,8-difluoro-4-methylumbelliferyl phosphate (pH 5.0, 60°C, mutant D63N/E132A); Thermococcus kodakarensis [Yun 2018]
- 3.3 mM-1 s-1 for AGPALpSPVPPV (at pH 7.5 and, temperature not specified in the publication); Homo sapiens [Wilkins 2014]
- 3.41 mM-1 s-1 for 6,8-difluoro-4-methylumbelliferyl phosphate (pH 5.0, 60°C, mutant Q136A); Thermococcus kodakarensis [Yun 2018]
- 30 mM-1 s-1 for 4-nitrophenyl phosphate (wild type enzyme, with 2 mM Mn2+, in 50 mM Tris-HCl (pH 8.0), at 37°C); Enterococcus faecium [Sacco 2014]
- 31.7 mM-1 s-1 for HSAPPpSPEEKD (at pH 7.5 and, temperature not specified in the publication); Homo sapiens [Wilkins 2014]
- 338 mM-1 s-1 for 6,8-difluoro-4-methylumbelliferyl phosphate (pH 5.0, 60°C, mutant G95A); Thermococcus kodakarensis [Yun 2018]
- 36.7 mM-1 s-1 for WHLADpSPAVNG (at pH 7.5 and, temperature not specified in the publication); Homo sapiens [Wilkins 2014]
- 47.1 mM-1 s-1 for 6,8-difluoro-4-methylumbelliferyl phosphate (pH 5.0, 60°C, mutant D63A); Thermococcus kodakarensis [Yun 2018]
- 5 mM-1 s-1 for ASQEPpSPAASA (at pH 7.5 and, temperature not specified in the publication); Homo sapiens [Wilkins 2014]
- 5.2 mM-1 s-1 for AAApTVA (at pH 7.5 and, temperature not specified in the publication); Homo sapiens [Wilkins 2014]
- 5.28 mM-1 s-1 for 6,8-difluoro-4-methylumbelliferyl phosphate (pH 5.0, 60°C, mutant R124A); Thermococcus kodakarensis [Yun 2018]
- 56.5 mM-1 s-1 for [alpha-casein]-serine/threonine phosphate (pH 9.0, 30°C, recombinant wild-type enzyme); Mycoplasmopsis synoviae [Menegatti 2015]
- 56.7 mM-1 s-1 for NFEDHpSAPPSP (at pH 7.5 and, temperature not specified in the publication); Homo sapiens [Wilkins 2014]
- 58.8 mM-1 s-1 for 6,8-difluoro-4-methylumbelliferyl phosphate (pH 5.0, 60°C, mutant E132Q); Thermococcus kodakarensis [Yun 2018]
- 6.59 mM-1 s-1 for 6,8-difluoro-4-methylumbelliferyl phosphate (pH 5.0, 20°C, wild-type enzyme); Thermococcus kodakarensis [Yun 2018]
- 6.7 mM-1 s-1 for PVARTpSPLQTP (at pH 7.5 and, temperature not specified in the publication); Homo sapiens [Wilkins 2014]
- 61.1 mM-1 s-1 for 6,8-difluoro-4-methylumbelliferyl phosphate (pH 5.0, 20°C, mutant G95A); Thermococcus kodakarensis [Yun 2018]
- 8.3 mM-1 s-1 for ESEMEpTPSAIN (at pH 7.5 and, temperature not specified in the publication); Homo sapiens [Wilkins 2014]
- 8.98 mM-1 s-1 for 6,8-difluoro-4-methylumbelliferyl phosphate (pH 5.0, 20°C, mutant E132A); Thermococcus kodakarensis [Yun 2018]

Specific activity:
- assay method; Mammalia [Hardie 1984]
- biofilm formation activity of wild-type and mutant enzymes, overview; Pseudomonas aeruginosa [Hsu 2008]
- enzyme activity is much higher in mlaes compared to females, overview; Homo sapiens [Tumlin 2009]
- relative activities of mutant SynPPM3 compared to wild-type SynPPM3; Synechocystis sp. [Li 2005]
- typical specific activities observed in the presence of Mn2+ are on the order of 40-120 pmol of phosphate released from casein per min per mg of soluble extract protein; Saccharolobus solfataricus [Kennelly 1993]
- value depending on substrate; Rattus norvegicus [Tamura 1980b]
- 0.0000008-0.0000017 µmol/min/mg (T-cells from females and males, not stimulated and T-cell-stimulated); Homo sapiens [Tumlin 2009]
- 0.0001 µmol/min/mg (purified recombinant SynPPM3, substrate phosphotyrosine-casein); Synechocystis sp. [Li 2005]
- 0.000245 µmol/min/mg (wild-type brain); Mus musculus [Luo 2008]
- 0.000292 µmol/min/mg (cytosol extract); Mus musculus [Belakavadi 2007]
- 0.0007 µmol/min/mg (purified recombinant SynPPM3, substrate phosphotyrosine-RCML); Synechocystis sp. [Li 2005]
- 0.0017 µmol/min/mg (purified recombinant SynPPM3, substrate phosphoserine-RCML); Synechocystis sp. [Li 2005]
- 0.0017 µmol/min/mg (purified recombinant SynPPP1, substrate phosphoserine-myelin basic protein); Synechocystis sp. [Li 2005]
- 0.0029 µmol/min/mg (purified recombinant SynPPP1, substrate phosphoserine-myelin basic protein); Synechocystis sp. [Li 2005]
- 0.003-0.015 µmol/min/mg (phosphatases PP2Calpha, PP2Cbeta, substrate casein); Bos taurus [Klumpp 1998]
- 0.0034 µmol/min/mg (purified recombinant SynPPP1, substrate phosphoserine-casein); Synechocystis sp. [Li 2005]
- 0.0038-0.0077 µmol/min/mg (keratinoyctes); Homo sapiens [Smit 2008]
- 0.0044 µmol/min/mg (purified recombinant SynPPP1, substrate phosphotyrosine-casein); Synechocystis sp. [Li 2005]
- 0.0046 µmol/min/mg (purified recombinant N-terminal IDP domain PPZ1FL, pH 8.0, 25°C); Candida albicans [Chen 2016b]
- 0.0053 µmol/min/mg (purified recombinant SynPPM3, substrate phosphoserine-casein); Synechocystis sp. [Li 2005]
- 0.0055 µmol/min/mg (purified recombinant SynPPP1, substrate phosphotyrosine-RCML); Synechocystis sp. [Li 2005]
- 0.0085-0.0127 µmol/min/mg (fibroblasts); Homo sapiens [Smit 2008]
- 0.0121 µmol/min/mg (purified recombinant SynPPP1, substrate phosphoserine-RCML); Synechocystis sp. [Li 2005]
- 0.0178 µmol/min/mg (purified recombinant SynPPM3, substrate phosphoserine-myelin basic protein); Synechocystis sp. [Li 2005]
- 0.021 µmol/min/mg (phosphatase PfPP2B); Plasmodium falciparum [Dobson 1999]
- 0.033 µmol/min/mg (at pH 7.5 with p-nitrophenyl phosphate as substrate); Solanum lycopersicum [de la Fuente van Bentem 2003]
- 0.034 µmol/min/mg (after 117.39fold purification); Mus musculus [Belakavadi 2007]
- 0.034 µmol/min/mg (at pH 5 with p-nitrophenyl phosphate as substrate); Solanum lycopersicum [de la Fuente van Bentem 2003]
- 0.064 µmol/min/mg (after thiophosphorylase alpha-Sepharose purification step, with phosphorylated alpha phosphorylase as substrate and in the presence of 0.03 mg protamine and 16 mM ammonium sulfate); Zea mays [Awotunde 2000]
- 0.064 µmol/min/mg (at pH 5 with p-nitrophenyl phosphate as substrate); Rattus norvegicus [de la Fuente van Bentem 2003]
- 0.066 µmol/min/mg (purified recombinant SynPPM3, substrate 4-nitrophenyl phosphate); Synechocystis sp. [Li 2005]
- 0.081 µmol/min/mg (at pH 7.5 with p-nitrophenyl phosphate as substrate); Rattus norvegicus [de la Fuente van Bentem 2003]
- 0.084 µmol/min/mg (purified recombinant SynPPP1, substrate 4-nitrophenyl phosphate); Synechocystis sp. [Li 2005]
- 0.12 µmol/min/mg (after thiophosphorylase alpha-Sepharose purification step, with phosphorylated alpha phosphorylase as substrate and in the presence of 0.03 mg protamine and 16 mM ammonium sulfate); Zea mays [Awotunde 2000]
- 0.13 µmol/min/mg (phosphatase PfPP2A); Plasmodium falciparum [Dobson 1999]
- 0.245 µmol/min/mg (DELTATPR at pH 7.5 with p-nitrophenyl phosphate as substrate); Solanum lycopersicum [de la Fuente van Bentem 2003]
- 0.49 µmol/min/mg (with p-nitrophenyl phosphate as substrate); Zea mays [Awotunde 2000]
- 0.5 µmol/min/mg (with phosphorylase kinase as substrate); Homo sapiens [Cheng 2001]
- 0.61 µmol/min/mg (cell extract, in 100 mM Tris-HCl, pH 8.0, 1 mM dithiothreitol, 2 mM p-nitrophenyl phosphate, at 25°C); Tulipa gesneriana [Azad 2006]
- 0.659 µmol/min/mg (subunit CNAa-PP1-loop, crude cell lysate); Homo sapiens [Xie 2006]
- 0.665 µmol/min/mg (subunit PP1-CNAa-loop, crude cell lysate); Homo sapiens [Xie 2006]
- 0.9-2.6 µmol/min/mg; Oryctolagus cuniculus [Tung 1985]
- 1.12 µmol/min/mg (with p-nitrophenyl phosphate as substrate); Zea mays [Awotunde 2000]
- 1.2 µmol/min/mg (purified recombinant catalytic domain PPZ1cat, pH 8.0, 25°C); Candida albicans [Chen 2016b]
- 1.2 µmol/min/mg (substrate phosphorylase a); Neurospora crassa [Szöör 1995]
- 1.3 µmol/min/mg (wild-type, phosphorylase alpha as substrate); Saccharomyces cerevisiae [Zabrocki 2002]
- 1.7 µmol/min/mg; Homo sapiens [Swiatek 2000]
- 1.8 µmol/min/mg (DELTAN-Pph22p, phosphorylase alpha as substrate); Saccharomyces cerevisiae [Zabrocki 2002]
- 10.77 µmol/min/mg (subunit PP1-CNAa-loop, after 16.2fold purification); Homo sapiens [Xie 2006]
- 11 µmol/min/mg (with p-nitrophenyl phosphate as substrate); Homo sapiens [Cheng 2001]
- 12.08 µmol/min/mg (after MonoQ FPLC purification step); Drosophila melanogaster [Szoor 2001]
- 14 µmol/min/mg (with p-nitrophenyl phosphate as substrate); Homo sapiens [Cheng 2001]
- 16 µmol/min/mg (with p-nitrophenyl phosphate as substrate); Homo sapiens [Cheng 2001]
- 19 µmol/min/mg (with p-nitrophenyl phosphate as substrate); Homo sapiens [Cheng 2001]
- 19.5 µmol/min/mg; Trypanosoma brucei [Chaudhuri 2001]
- 2 µmol/min/mg (with phosphorylase kinase as substrate); Homo sapiens [Cheng 2001]
- 2.5-6.5 µmol/min/mg; Gallus gallus [Kanayama 1985]
- 220 µmol/min/mg; Plasmodium falciparum [Dobson 2001]
- 3 µmol/min/mg (with phosphorylase kinase as substrate); Homo sapiens [Cheng 2001]
- 3-8 µmol/min/mg (with p-nitrophenylphosphate as substrate); Homo sapiens [Cheng 2001]
- 3.4 µmol/min/mg; Homo sapiens [Usui 1988]
- 310 µmol/min/mg (with p-nitrophenyl phosphate as substrate); Homo sapiens [Cheng 2001]
- 380 µmol/min/mg (after 623fold purification, in 100 mM Tris-HCl, pH 8.0, 1 mM dithiothreitol, 2 mM p-nitrophenyl phosphate, at 25°C); Tulipa gesneriana [Azad 2006]
- 3870 µmol/min/mg (substrate p-nitrophenyl phosphate); Lambdavirus lambda [Zhou 1993]
- 4 µmol/min/mg (with phosphorylase kinase as substrate); Homo sapiens [Cheng 2001]
- 40 µmol/min/mg (with p-nitrophenyl phosphate as substrate); Homo sapiens [Cheng 2001]
- 7.087 µmol/min/mg (subunit CNAa-PP1-loop, after 10.8fold purification); Homo sapiens [Xie 2006]
- 7.13 µmol/min/mg; Pseudomonas aeruginosa [Shankar 1995]
- 8 µmol/min/mg (with phosphorylase kinase as substrate); Homo sapiens [Cheng 2001]

Enzyme: EC 3.1.3.16: protein-serine/threonine phosphatase.

References:
[Miernyk 1987] Miernyk, J.A.; Randall, D.D. Some properties of pea mitochondrial phospho-pyruvate dehydrogenase-phosphatase (1987), Plant Physiol., 83, 311-315.
[Blumenthal 1985] Blumenthal, D.K.; Chan, C.P.; Takio, K.; Gallis, B.; Hansen, R.S.; Krebs, E.G. Substrate specificity of calmodulin-dependent protein phosphatases (1985), Adv. Protein Phosphatases, 1, 163-174.
[Martin 1987] Martin, B.L.; Graves, D.J. The chemical mechanism of calcineurin: A model for phosphotyrosyl protein phosphatases (1987), Adv. Protein Phosphatases, 4, 95-125.
[Usui 1988] Usui, H.; Imazu, M.; Maeta, K.; Tsukamoto, H.; Azuma, K.; Takeda, M. Three distinct forms of type 2A protein phosphatase in human erythrocyte cytosol (1988), J. Biol. Chem., 263, 3752-3761.
[Tung 1985] Tung, H.Y.L.; Alemany, S.; Cohen, P. The protein phosphatases involved in cellular regulation. 2. Purification, subunit structure and properties of protein phosphatases-2A0, 2A1, and 2A2 from rabbit skeletal muscle (1985), Eur. J. Biochem., 148, 253-263.
[Kanayama 1985] Kanayama, K.; Wada, K.; Negami, A.; Yamamura, H.; Tanabe, T. Purification of protein phosphatase from hen oviduct (1985), FEBS Lett., 184, 78-81.
[Hardie 1984] Hardie, D.G.; Cohen, P. Phosphoprotein phosphatases. Phosphoprotein phosphohydrolase, EC 3.1.3.16 (1984), Methods Enzym. Anal. , 3rd Ed. (Bergmeyer, H. U. , ed. ), 4, 120-126.
[Tamura 1980b] Tamura, S.; Kikuchi, H.; Kikuchi, K.; Hiraga, A.; Tsuiki, S. Purification and subunit structure of a high-molecular-weight phosphoprotein phosphatase (phosphatase II) from rat liver (1980), Eur. J. Biochem., 104, 347-355.
[Zhou 1993] Zhou, S.; Clemens, J.C.; Hakes, D.J.; Barford, D.; Dixon, J.E. Expression, purification, crystallization, and biochemical characterization of a recombinant protein phosphatase (1993), J. Biol. Chem., 268, 17754-17761.
[Szöör 1995] Szöör, B.; Feher, Z.; Bako, E.; Erdödi, F.; Szabo, G.; Gergely, P.; Dombradi, V. Isolation and characterization of the catalytic subunit of protein phosphatase 2A from Neurospora crassa (1995), Comp. Biochem. Physiol. B, 112, 515-522.
[Marley 1996] Marley, A.E.; Sullivan, J.E.; Carling, D.; Abbott, W.M.; Smith, G.J.; Taylor, I.W.F.; Carey, F.; Beri, R.K. Biochemical characterization and deletion analysis of recombinant human protein phosphatase 2C (1996), Biochem. J., 320, 801-806.
[Klumpp 1998] Klumpp, S.; Selke, D.; Fischer, D.; Baumann, A.; Muller, F.; Thanos, S. Protein phosphatase type-2C isozymes present in vertebrate retinae: purification, characterization, and localization in photoreceptors (1998), J. Neurosci. Res., 51, 328-338.
[Dobson 1999] Dobson, S.; May, T.; Berriman, M.; Del Vecchio, C.; Fairlamb, A.H.; Chakrabarti, D.; Barik, S. Characterization of protein Ser/Thr phosphatases of the malaria parasite, Plasmodium falciparum: inhibition of the parasitic calcineurin by cyclophilin-cyclosporin complex (1999), Mol. Biochem. Parasitol., 99, 167-181.
[Szoor 2001] Szoor, B.; Gross, S.; Alphey, L. Biochemical characterization of recombinant Drosophila type 1 serine/threonine protein phosphatase (PP1c) produced in Pichia pastoris (2001), Arch. Biochem. Biophys., 396, 213-218.
[Myles 2001] Myles, T.; Schmidt, K.; Evans, D.R.H.; Cron, P.; Hemmings, B.A. Active-site mutations impairing the catalytic function of the catalytic subunit of human protein phosphatase 2A permit baculovirus-mediated overexpression in insect cells (2001), Biochem. J., 357, 225-232.
[White 2001] White, D.J.; Reiter, N.J.; Sikkink, R.A.; Yu, L.; Rusnak, F. Identification of the high affinity Mn2+ binding site of Bacteriophage l phosphoprotein phosphatase: effects of metal ligand mutations on electron paramagnetic resonance spectra and phosphatase activities (2001), Biochemistry, 40, 8918-8929.
[Awotunde 2000] Awotunde, O.S.; Sugajska, E.; Zolnierowicz, S.; Muszynska, G. Characterisation of two protein phosphatase 2A holoenzymes from maize seedlings (2000), Biochim. Biophys. Acta, 1480, 65-76.
[Swiatek 2000] Swiatek, W.; Sugajska, E.; Lankiewicz, L.; Hemmings, B.A.; Zolnierowicz, S. Biochemical characterization of recombinant subunits of type 2A protein phosphatase overexpressed in Pichia pastoris (2000), Eur. J. Biochem., 267, 5209-5216.
[Zabrocki 2002] Zabrocki, P.; Swiatek, W.; Sugajska, E.; Thevelein, J.M.; Wera, S.; Zolnierowicz, S. The Saccharomyces cerevisiae type 2A protein phosphatase Pph22p is biochemically different from mammalian PP2A (2002), Eur. J. Biochem., 269, 3372-3382.
[Chaudhuri 2001] Chaudhuri, M. Cloning and characterization of a novel serine/threonine protein phosphatase type 5 from Trypanosoma brucei (2001), Gene, 266, 1-13.
[Dobson 2001] Dobson, S.; Bracchi, V.; Chakrabarti, D.; Barik, S. Characterization of a novel serine/threonine protein phosphatase (PfPPJ) from the malaria parasite, Plasmodium falciparum (2001), Mol. Biochem. Parasitol., 115, 29-39.
[Cheng 2001] Cheng, L.Y.; Wang, J.Z.; Gong, C.X.; Pei, J.J.; Zaidi, T.; Grundke-Iqbal, I.; Iqbal, K. Multiple forms of phosphatase from human brain: isolation and partial characterization of affi-gel blue nonbinding phosphatase activities (2001), Neurochem. Res., 26, 425-438.
[de la Fuente van Bentem 2003] de la Fuente van Bentem, S.; Vossen, J.H.; Vermeer, J.E.; de Vroomen, M.J.; Gadella, T.W., Jr.; Haring, M.A.; Cornelissen, B.J. The subcellular localization of plant protein phosphatase 5 isoforms is determined by alternative splicing (2003), Plant Physiol., 133, 702-712.
[Shankar 1995] Shankar, S.; Kavanaugh-Black, A.; Kamath, S.; Chakrabarty, A.M. Characterization of a phosphoprotein phosphatase for the phosphorylated form of nucleoside-diphosphate kinase from Pseudomonas aeruginosa (1995), J. Biol. Chem., 270, 28246-28250.
[Yamaguchi 2005] Yamaguchi, H.; Minopoli, G.; Demidov, O.N.; Chatterjee, D.K.; Anderson, C.W.; Durell, S.R.; Appella, E. Substrate specificity of the human protein phosphatase 2Cdelta, Wip1 (2005), Biochemistry, 44, 5285-5294.
[Li 2005] Li, R.; Potters, M.B.; Shi, L.; Kennelly, P.J. The protein phosphatases of Synechocystis sp. strain PCC 6803: open reading frames sll1033 and sll1387 encode enzymes that exhibit both protein-serine and protein-tyrosine phosphatase activity in vitro (2005), J. Bacteriol., 187, 5877-5884.
[Lai 2005] Lai, S.M.; Le Moual, H. PrpZ, a Salmonella enterica serovar typhi serine/threonine protein phosphatase 2C with dual substrate specificity (2005), Microbiology, 151, 1159-1167.
[Belakavadi 2007] Belakavadi, M.; Prabhakar, B.T.; Salimath, B.P. Purification and characterization of butyrate-induced protein phosphatase involved in apoptosis of Ehrlich ascites tumor cells (2007), Biochim. Biophys. Acta, 1770, 39-47.
[Xie 2006] Xie, X.J.; Xue, C.Z.; Huang, W.; Yu, D.Y.; Wei, Q. The beta12-beta13 loop is a key regulatory element for the activity and properties of the catalytic domain of protein phosphatase 1 and 2B (2006), Biol. Chem., 387, 1461-1467.
[Suhre 2006] Suhre, M.H.; Wegele, H.; Wandinger, S.K. Expression, purification and refolding of the phosphatase domain of protein phosphatase 1 (Ppt1) from Saccharomyces cerevisiae (2006), Int. J. Biol. Macromol., 39, 23-28.
[Azad 2006] Azad, M.A.; Sawa, Y.; Ishikawa, T.; Shibata, H. Purification and characterization of protein phosphatase 2A from petals of the tulip Tulipa gesnerina (2006), J. Biochem. Mol. Biol., 39, 671-676.
[Hsu 2008] Hsu, J.L.; Chen, H.C.; Peng, H.L.; Chang, H.Y. Characterization of the histidine-containing phosphotransfer protein B-mediated multistep phosphorelay system in Pseudomonas aeruginosa PAO1 (2008), J. Biol. Chem., 283, 9933-9944.
[Kelker 2009] Kelker, M.S.; Page, R.; Peti, W. Crystal structures of protein phosphatase-1 bound to nodularin-R and tautomycin: a novel scaffold for structure-based drug design of serine/threonine phosphatase inhibitors (2009), J. Mol. Biol., 385, 11-21.
[Luo 2008] Luo, J.; Ma, J.; Yu, D.Y.; Bu, F.; Zhang, W.; Tu, L.H.; Wei, Q. Infusion of FK506, a specific inhibitor of calcineurin, induces potent tau hyperphosphorylation in mouse brain (2008), Brain Res. Bull., 76, 464-468.
[Smit 2008] Smit, N.P.; Van Rossum, H.H.; Romijn, F.P.; Sellar, K.J.; Breetveld, M.; Gibbs, S.; Van Pelt, J. Calcineurin activity and inhibition in skin and (epi)dermal cell cultures (2008), J. Invest. Dermatol., 128, 1686-1690.
[Tumlin 2009] Tumlin, J.A.; Roberts, B.R.; Kokko, K.E.; El Minshawy, O.; Gooch, J.L. T-cell receptor-stimulated calcineurin activity is inhibited in isolated T cells from transplant patients (2009), J. Pharmacol. Exp. Ther., 330, 602-607.
[Kennelly 1993] Kennelly, P.J.; Oxenrider, K.A.; Leng, J.; Cantwell, J.S.; Zhao, N. Identification of a serine/threonine-specific protein phosphatase from the archaebacterium Sulfolobus solfataricus (1993), J. Biol. Chem., 268, 6505-6510.
[Reimann 2013] Reimann, J.; Esser, D.; Orell, A.; Amman, F.; Pham, T.K.; Noirel, J.; Lindas A.C.; Bernander, R.; Wright, P.C.; Siebers, B.; Albers, S.V. Archaeal signal transduction: impact of protein phosphatase deletions on cell size, motility, and energy metabolism in Sulfolobus acidocaldarius (2013), Mol. Cell. Proteomics, 12, 3908-3923.
[Sacco 2014] Sacco, E.; Cortes, M.; Josseaume, N.; Rice, L.B.; Mainardi, J.L.; Arthur, M. Serine/threonine protein phosphatase-mediated control of the peptidoglycan cross-linking L,D-transpeptidase pathway in Enterococcus faecium (2014), MBio, 5, e01446-14.
[Wilkins 2014] Wilkins, J.; McConnell, C.; Tipton, P.; Hannink, M. A conserved motif mediates both multimer formation and allosteric activation of phosphoglycerate mutase 5 (2014), J. Biol. Chem., 289, 25137-25148 .
[Li 2018] Li, H.; Yang, D.; Ning, S.; Xu, Y.; Yang, F.; Yin, R.; Feng, T.; Han, S.; Guo, L.; Zhang, P.; Qu, W.; Guo, R.; Song, C.; Xiao, P.; Zhou, C.; Xu, Z.; Sun, J.P.; Yu, X. Switching of the substrate specificity of protein tyrosine phosphatase N12 by cyclin-dependent kinase 2 phosphorylation orchestrating 2 oncogenic pathways (2018), FASEB J., 32, 73-82 .
[Menegatti 2015] Menegatti, A.C.O.; Vernal, J.; Terenzi, H. The unique serine/threonine phosphatase from the minimal bacterium Mycoplasma synoviae biochemical characterization and metal dependence (2015), J. Biol. Inorg. Chem., 20, 61-75 .
[Chen 2016b] Chen, E.; Choy, M.S.; Petrenyi, K.; Konya, Z.; Erdoedi, F.; Dombradi, V.; Peti, W.; Page, R. Molecular insights into the fungus-specific serine/threonine protein phosphatase Z1 in Candida albicans (2016), mBio, 7, e00872-16 .
[Yun 2018] Yun, H.Y.; Lee, J.; Kim, H.; Ryu, H.; Shin, H.C.; Oh, B.H.; Ku, B.; Kim, S.J. Structural study reveals the temperature-dependent conformational flexibility of Tk-PTP, a protein tyrosine phosphatase from Thermococcus kodakaraensis KOD1 (2018), PLoS ONE, 13, e0197635 .